Dicamba
Mya arenaria, Comparative Toxicogenomics Database, MeSH D003996

Interactions in context:
- [2,4-Dichlorophenoxyacetic Acid co-treated with mecoprop co-treated with Dicamba] results in decreased activity of ACHE protein (PMID 20853449)
- [2,4-Dichlorophenoxyacetic Acid co-treated with mecoprop co-treated with Dicamba] results in increased activity of CAD protein (PMID 20853449)
- [2,4-Dichlorophenoxyacetic Acid co-treated with mecoprop co-treated with Dicamba] results in decreased activity of CAT protein (PMID 20853449)

Effects on cell and tissue processes:
- [2,4-Dichlorophenoxyacetic Acid co-treated with mecoprop co-treated with Dicamba] results in increased cytochrome-c oxidase activity, in Tissues (PMID 20853449)
- [2,4-Dichlorophenoxyacetic Acid co-treated with mecoprop co-treated with Dicamba] results in decreased hemocyte proliferation, in Tissues (PMID 20853449)
- [2,4-Dichlorophenoxyacetic Acid co-treated with mecoprop co-treated with Dicamba] results in decreased phagocytosis, in Tissues (PMID 20853449)
- [2,4-Dichlorophenoxyacetic Acid co-treated with mecoprop co-treated with Dicamba] results in decreased superoxide dismutase activity, in Tissues (PMID 20853449)
